Ortholog: DnaJ homolog subfamily C member 22
KEGG ortholog K19370
Symbol: DNAJC22

## Functional classification
* KEGG Orthology (KO) > Brite Hierarchies > Protein families: genetic information processing > Chaperones and folding catalysts
* Chaperones and folding catalysts > Heat shock proteins > HSP40 / DNAJ

## Genes in model organisms
* Homo sapiens (human): DNAJC22
* Mus musculus (house mouse): Dnajc22
* Drosophila melanogaster (fruit fly): wus
* Rattus norvegicus (rat): Dnajc22
* Danio rerio (zebrafish): dnajc22

## References
* Behr M et al. Wurst is essential for airway clearance and respiratory-tube size control. Nat Cell Biol 9:847-53 (2007) PMID:17558392
